Possible Homo sapiens genes, matched automatically to the figure's text: GSK3B, RAC1, APC, CTNNB1

Caption: PKCβII activates the Wnt/APC/β-catenin proliferative signaling pathway by inactivating GSK-3β and increasing the levels of β-catenin (). PKCβII also induces resistance to the growth inhibitory effects of TGFβ via a PKCβII→Cox-2→TGFβRII signaling pathway in vitro and in vivo (; ). Finally, PKCβII induces Ras activation thereby inducing an invasive phenotype in vitro ().
Paper: Protein kinase C isozymes as therapeutic targets for treatment of human cancers. Alan P. Fields, et al. Adv Enzyme Regul. ;48:166-178. PMC2586109, Figure 1
Pathway figure: Protein kinase C isozymes as therapeutic targets for treatment of human cancers
